Organism: not recorded

## Function
Converts alpha-aldose to the beta-anomer.

## Reactions catalysed
L-Malic acid + NAD <=> Oxalacetic acid + NADH + Hydrogen Ion

Enzyme or complex: Malate dehydrogenase, cytoplasmic (Aldose 1-epimerase, Solyc02g087800.2, UniProt K4BBT6)